# Codeine polistirex (USAN)
KEGG drug D03579

Efficacy:
  Antitussive, Opioid receptor agonist

Targets:
  OPRM1

Pathways of the targets:
  Neuroactive ligand-receptor interaction (hsa04080)

Metabolism:
  Enzyme: UGT2B7, UGT2B4; CYP3A4, CYP2D6

Class:
  Neuropsychiatric agent
  DG01564  Opioid receptor agonist
  DG01563  mu-Opioid receptor agonist
  Analgesic
  DG01984  Opioid analgesics
  Metabolizing enzyme substrate
  DG01644  CYP2D6 substrate
  DG01633  CYP3A/CYP3A4 substrate
  DG02913  CYP3A4 substrate
  DG02924  UGT substrate
  DG03189  UGT2B4 substrate
  DG03190  UGT2B7 substrate

Classification:
  Anatomical Therapeutic Chemical (ATC) classification > R RESPIRATORY SYSTEM > R05 COUGH AND COLD PREPARATIONS > R05D COUGH SUPPRESSANTS, EXCL. COMBINATIONS WITH EXPECTORANTS > R05DA Opium alkaloids and derivatives > R05DA04 Codeine
  Drug groups > Neuropsychiatric agent > DG01564  Opioid receptor agonist > DG01563  mu-Opioid receptor agonist > DG01076  Codeine
  Drug groups > Analgesic > DG01984  Opioid analgesics > DG01076  Codeine
  Drug groups > Metabolizing enzyme substrate > DG01644  CYP2D6 substrate > DG01076  Codeine
  Drug groups > Metabolizing enzyme substrate > DG01633  CYP3A/CYP3A4 substrate > DG02913  CYP3A4 substrate > DG01076  Codeine
  Drug groups > Metabolizing enzyme substrate > DG02924  UGT substrate > DG03189  UGT2B4 substrate > DG01076  Codeine
  Drug groups > Metabolizing enzyme substrate > DG02924  UGT substrate > DG03190  UGT2B7 substrate > DG01076  Codeine
  Target-based classification of drugs > G Protein-coupled receptors > Rhodopsin family > Opioid > OPRM1
  Drug metabolizing enzymes and transporters [br08309.html] > Drug metabolizing enzymes

Comment:
  Opium alkaloid
  Active form of prodrug: Morphine
  ATC code: R05DA04
  Chemical structure group: DG01076
  Product (DG01076): D02101<JP> D03580<US>

Cross-references:
  PubChem: 47205863
